carboxymethylenebutenolidase (EC 3.1.1.45): catalytic mechanism

Dienelactone hydrolase (DLHase) catalyses the hydrolysis of dienelactone to maleylacetate. This reaction is part of the beta-ketoadipate pathway used in bacteria and fungi to degrade aromatic compounds. Bacteria which utilise this pathway play an important role in the detoxification of many toxic halogenated aromatic compounds produced in industry. DLHase is a member of the alpha/beta hydrolase superfamily, although it does not possess a Ser-Hys-Asp catalytic triad and instead uses a triad of Cys-His-Asp.
Reference protein: Carboxymethylenebutenolidase, clcD (P0A115) of Pseudomonas knackmussii (strain DSM 6978 / CCUG 54928 / LMG 23759 / B13)
Reaction: 4-carboxylatomethylenebut-2-en-4-olide (CHEBI:57263) + water (CHEBI:15377) => 4-oxohex-2-enedioate (CHEBI:12040) + hydron (CHEBI:15378)

Catalytic residues:
- Asp171 (Asp171 in PDB 1din chain A, CATH 3.40.50.1820): electrostatic stabiliser
- His202 (His202 in PDB 1din chain A, CATH 3.40.50.1820): electrostatic stabiliser
- Cys123 (Cys123 in PDB 1din chain A, CATH 3.40.50.1820): electrostatic stabiliser
- Leu124 (Leu124 in PDB 1din chain A, CATH 3.40.50.1820), main-N: electrostatic stabiliser
- Ile37 (Ile37 in PDB 1din chain A, CATH 3.40.50.1820), main-N: electrostatic stabiliser
- Tyr85 (Tyr85 in PDB 1din chain A, CATH 3.40.50.1820): electrostatic stabiliser
- Glu36 (Glu36 in PDB 1din chain A, CATH 3.40.50.1820): proton shuttle (general acid/base)

Mechanism proposal 1 (rating 3 of 3): DLHase uses a Cys-His-Asp catalytic triad. The acyl carbon of dienelactone is attacked by the nucleophilic Cys123 to form the first enzyme-substrate tetrahedral intermediate. This collapses, resulting in ring cleavage and expulsion of the heterocyclic oxygen to give an enolate intermediate. The enolate is protonated to give an acyl intermediate. The enzyme is deacylated by hydrolytic attack and general base catalysis, leading to release of the product.
Step 1. 
References: Following directed evolution with crystallography: structural changes observed in changing the substrate specificity of dienelactone hydrolase (PMID:15983415); Catalysis by dienelactone hydrolase: A variation on the protease mechanism (PMID:8497485); Thiol protease-like active site found in the enzyme dienelactone hydrolase: Localization using biochemical, genetic, and structural tools (PMID:1866431); doi:10.1093/protein/8.2.135; Detoxification of protoanemonin by dienelactone hydrolase. (PMID:9440530); Substrate-Induced Conformational Change and Isomerase Activity of Dienelactone Hydrolase and its Site-Specific Mutants (PMID:22761053)
